Pathway: GDP-L-fucose biosynthesis via de novo pathway
Organism: Shigella flexneri

Class: Nucleotide-sugar biosynthesis

Sub-pathway: GDP-L-fucose from GDP-alpha-D-mannose
Step 1 of 2: GDP-mannose 4,6-dehydratase, gene gmd (SF2116), UniProt P0AC91, EC 4.2.1.47
  GDP-alpha-D-mannose = GDP-4-dehydro-alpha-D-rhamnose + H2O [RHEA:23820]
  Cofactors: NADP(+)
  Function: Catalyzes the conversion of GDP-D-mannose to GDP-4-dehydro-6-deoxy-D-mannose.
